Toll-like Receptors (TLRs) recognize specialized structural motifs on the microbes known as pathogen-associated molecular patterns (PAMPs)
MUCINS AND TOLL-LIKE RECEPTORS: KITH AND KIN IN INFECTION AND CANCER. Shikha Tarang, et al. Cancer Lett. ;321(2):110-119. PMC3285398, Fig. 1

Toll-like Receptors (TLRs) recognize specialized structural motifs on the microbes known as pathogen-associated molecular patterns (PAMPs). The cellular distribution of TLRs represents the site of their encounter with the pathogens – TLRs which recognize cell wall moieties (TLR-2,-4, -5) are present on the cell-membrane whereas TLRs which recognize nucleic-acids (TLR3, -7, -8, -9) are localized in the endosomal compartment. TLR1, -6 signal through heterodimerization with TLR2 and thereby localized on the cell membrane. Upon ligand binding, the cytoplasmic Toll/IL-1 receptor (TIR) domain of the TLRs associate with TIR domain of the adaptor proteins MyD88, TIRAP, TRIF and TRAM. MyD88 is required for signaling by all TLRs except TLR3 which together with TLR4 signal through TRIF dependent-MyD88 independent pathway. TLR4 is unique in that it utilizes all the four adaptor proteins for signaling. The use of alternative adaptors provides specificity to the TLR signaling pathway. Further MyD88 recruits IRAK4 and IRAK1 molecules to the TLR signaling complex through interaction with their death domains (DD). This leads to the activation of TRAF6 which further activates several effector molecules such as transcription factors NF-κB, IRF3 and MAP kinases like p38, ERK1/2 and JNK. Downstream signaling events by these molecules regulate the expression of pro-inflammatory cytokines and chemokines.

Text mining of the figure suggests these Homo sapiens genes: TLR4, TLR1, TLR2, TLR6, TLR5, MYD88, TIRAP, IRAK4, IRAK1, TLR9, TLR7, TLR8, TLR3, TRAF6, IRF3, TBK1
